1-deoxy-D-xylulose 5-phosphate biosynthesis in Desulfitobacterium hafniense (strain Y51)

Class: Metabolic intermediate biosynthesis

Sub-pathway: 1-deoxy-D-xylulose 5-phosphate from D-glyceraldehyde 3-phosphate and pyruvate
Step 1 of 1: 1-deoxy-D-xylulose-5-phosphate synthase, gene dxs (DSY2348), UniProt Q24V05, EC 2.2.1.7
  D-glyceraldehyde 3-phosphate + pyruvate + H(+) = 1-deoxy-D-xylulose 5-phosphate + CO2 [RHEA:12605]
  Cofactors: Mg(2+), thiamine diphosphate
  Evidence for the pathway: by sequence model
